MNXR132113: reaction in the MetaNetX namespace

Reaction: N-Carbobenzoxy-6-amino-2-oxohexanoic acid + PEG-NADH = N-Carbobenzoxy-L-oxylysine + NAD(+)
Not balanced or not checked.
EC numbers: 1.1.1

The same reaction in each source database:
- SABIO-RK 13534: H+ + N-Carbobenzoxy-6-amino-2-oxohexanoic acid + PEG-NADH = NAD+ + N-Carbobenzoxy-L-oxylysine
